EC 7.6.2.12: ABC-type capsular-polysaccharide transporter

Other names: capsular-polysaccharide-transporting ATPase
Class: Translocases (EC 7.-.-.-) > Catalysing the translocation of other compounds (EC 7.6.-.-) > Linked to the hydrolysis of a nucleoside triphosphate (EC 7.6.2.-)
Reaction catalysed:
- ATP + H2O + capsular polysaccharide-[capsular polysaccharide-binding protein]Side 1 = ADP + phosphate + capsular polysaccharideSide 2 + [capsular polysaccharide-binding protein]Side 1
Comments:
- ATP-binding cassette (ABC) type transporter, characterized by the presence of two similar ATP-binding domains.
- Does not undergo phosphorylation during the transport process.
- An enzyme that exports capsular polysaccharide in Gram-negative bacteria.
- Formerly EC 3.6.3.38.

Swiss-Prot proteins (2 in 2 organisms):
- Neisseria meningitidis serogroup A / serotype 4A (strain DSM 15465 / Z2491): ctrD (P57013)
- Neisseria meningitidis serogroup B (strain ATCC BAA-335 / MC58): ctrD (P32016)
